Compound: Capsicoside A
KEGG compound C08889

Properties
  Formula: C63H106O35
  Exact mass: 1422.6515
  Mol weight: 1423.49

Classification
  Phytochemical compounds > Terpenoids > Steroids > Furostan
  Glycosides > O-glycosides > Saponins > Steroid

Cross-references
  CAS: 54999-56-3
  PubChem: 11082
  ChEBI: 3376
  KNApSAcK: C00003566
  NIKKAJI: J2.767.280I
